Organism: Homo sapiens
Source: DisGeNet, disease

Members (2):
- HLA-A, HLA-E

Category: Parapsoriasis en Plaques